Automatic matches of the figure's words to Homo sapiens gene names (unchecked): LAT, LRP4, MUSK, DOK7

Caption: Signaling during the early (A, B) and late (C, D) phase of neuromuscular synapse formation. (A, B) Early during synapse formation, Wnt signals act through unplugged/MuSK receptor to establish a central muscle zone, possibly through a Dsh-dependant, PCP like pathway. LRP4 is essential for MuSK localization, and Dok-7 for MuSK activation (). Ligand dependent unplugged/MuSK activation may rapidly become ligand-independent. One branch of this pathway requires rapsyn to cluster AChRs (red ovals in B) in a central prepattern, while through a rapsyn-independent mechanism, e.g. modifications of the ECM components (dark red stars in B), growth cones are restricted to the central zone. In the absence of Wnt or unplugged/MuSK, rapsyn is not activated and thus AChRs are dispersed throughout the muscle and navigating growth cones extend into lateral muscle territory. Blue shades indicate the central zone. (C, D) During the late phase, nerve-derived agrin signals through unplugged/MuSK and LRP4 to recruit rapsyn, which stabilizes neural AChRs and promotes synapse development. (D) In the absence of unplugged/MuSK, rapsyn is not recruited and thus AChR cluster are not stabilized in the central zone. Absence of unplugged also causes rapsyn-independent pathfinding defects, possibly through the lack of ECM modifications. Note that in the absence of a central muscle zone at the early stages, no AChR prepattern forms, but that local agrin secretion from the axon and late expression of unplugged/MuSK appears sufficient to induce neural AChRs and subsequently functional synapses.
Paper: Wnt signals organize synaptic prepattern and axon guidance through the zebrafish unplugged/MuSK receptor. Lili Jing, et al. Neuron. ;61(5):721-733. PMC2671566, Figure 7
Pathway figure: Wnt signals organize synaptic prepattern and axon guidance through the zebrafish unplugged/MuSK receptor
